Module: UDP-Gal biosynthesis, Gal => UDP-Gal
KEGG module M00554
Class: Pathway modules > Glycan metabolism > Nucleotide sugar biosynthesis

Reaction steps
(1) alpha-D-Galactose => alpha-D-Galactose 1-phosphate. ATP + alpha-D-Galactose <=> ADP + alpha-D-Galactose 1-phosphate (R01092, EC 2.7.1.6); catalysed by galactokinase (galK, GALK1, K00849). Genes: human GALK1, GALK2; budding yeast GAL1, GAL3; E. coli galK.
(2) alpha-D-Galactose 1-phosphate => UDP-alpha-D-galactose. UDP-glucose + alpha-D-Galactose 1-phosphate <=> D-Glucose 1-phosphate + UDP-alpha-D-galactose (R00955, EC 2.7.7.12); catalysed by UDPglucose--hexose-1-phosphate uridylyltransferase (galT, GALT, K00965). Genes: human GALT; budding yeast GAL7; Arabidopsis AT5G18200; E. coli galT.

Required orthologs, block by block
(1) galactokinase (galK, GALK1, K00849)
(2) UDPglucose--hexose-1-phosphate uridylyltransferase (galT, GALT, K00965)

Logical definition
K00849 K00965

Organisms with the complete set
  4734 genomes: Bacteria 3694, Animals 751, Fungi 175, Other 63, Archaea 49, Plants 2
  Including Homo sapiens (human), Mus musculus (house mouse), Saccharomyces cerevisiae (budding yeast), Escherichia coli K-12 MG1655, Bacillus subtilis subsp. subtilis 168

Pathways
  Galactose metabolism (map00052)
  Amino sugar and nucleotide sugar metabolism (map00520)
  Metabolic pathways (map01100)
  Biosynthesis of nucleotide sugars (map01250)

References
  Damerow S et al. Leishmania UDP-sugar pyrophosphorylase: the missing link in galactose salvage? J Biol Chem 285:878-87 (2010) doi:10.1074/jbc.M109.067223
